EGFR: pathway-derived functional interactions
Reactome functional interaction network. Organism: Homo sapiens.

EGFR acts on [activation, catalysis] HRAS, KRAS, NRAS.
EGFR acts on [activation, inhibition] CDH1, CTNNA1, CTNNB1, CTNND1.
EGFR acts on [activation, same complex, shared input] SHC1, SOS1.
EGFR acts on [activation, same reaction] ITGA6, ITGB4.
EGFR acts on [activation] ABI1, ARF4, ARF6, CALM3, CAV1, CYTH2, EPS8, GSN, IPCEF1, MTOR, PIP5K1C, PPP2CA, PPP2R1A, PPP2R2A, RAC1, SLC9A1, STAT3, USP6NL.
EGFR acts on [catalysis, inhibition, same complex, same reaction, shared input] ERBB2.
EGFR acts on [catalysis, inhibition, same complex, shared input] CDC37, HSP90AA1.
EGFR acts on [catalysis, same complex, shared input] SPRY1, SPRY2.
EGFR acts on [catalysis, same complex] CSK.
EGFR acts on [catalysis] HIF1A, PAG1, PXN.
EGFR acts on and is acted on by [activation, catalysis, same complex, same reaction, shared input] EGF.
EGFR acts on and is acted on by [activation, catalysis, same complex, shared input] AREG, BTC, CBL, EPGN, EREG, HBEGF, TGFA.
EGFR acts on and is acted on by [activation, catalysis] SRC.
EGFR acts on and is acted on by [activation, expression control] STAT1.
EGFR acts on and is acted on by [activation, same complex, shared input] EPS15, PTPN11.
EGFR acts on and is acted on by [activation] PTPN1, PTPN6, UBE2D1, UBE2D2, UBE2D3.
EGFR acts on and is inhibited (-) by [activation, inhibition, same complex, same reaction, shared input] GRB2.
EGFR is acted on by [activation, same complex, shared input] AMPH, EPN1, HGS, RAB5A, SH3GL2, SH3KBP1, SYNJ1.
EGFR is acted on by [activation] BLK, CBLB, CHMP3, DNM1, EDN1, EDNRA, FGR, FYN, HCK, IL1RAP, IL1RL1, IL33, IRAK1, IRAK4, ITGA1, ITGA3, ITGB1, JUP, LCK, LPAR1, LPAR2, LPAR3, LYN, MAPK1, MAPK3, MYD88, PLAU, PLAUR, PTPN2, STAMBP, TRAF6, TSG101, USP8, YES1, ZFYVE28.
EGFR is acted on by [catalysis] PTPN3.
EGFR is acted on by [expression control] EGR1, ESR1, ESR2, NFKB2, PPARG, REL, RELA, SP1, STAT5A, STAT5B, TFAP2A, TP53.
EGFR is functionally linked, without direction, to [catalysis, inhibition, same complex, shared input] RPS27A, UBA52, UBB, UBC.
EGFR is functionally linked, without direction, to [catalysis, inhibition] PTPN12.
EGFR is functionally linked, without direction, to [same complex, same reaction, shared input] AAMP, FAM83B, GAB1.
EGFR is functionally linked, without direction, to [same complex, shared input] AAK1, ACTR2, ACTR3, AP2A1, AP2A2, AP2B1, AP2M1, AP2S1, ARHGEF7, ARPC1A, ARPC2, ARPC3, ARPC4, ARPC5, BIN1, CDC42, CLTA, CLTB, CLTC, CLTCL1, CTTN, DIAPH1, DNAJC6, DNM2, EPN2, EPS15L1, ERBB3, ERBB4, FCHO1, FCHO2, FNBP1, FNBP1L, GAK, GAPVD1, GNAI1, GNAI3, GPNMB, HIP1, HIP1R, HSPA8, IQSEC1, ITSN1, L1CAM, LRRK2, MATK, MEMO1, NCK1, NCK2, NECAP1, NOTCH3, NRG1, NRG4, OCRL, PACSIN2, PAK1, PIK3C2A, PIK3CA, PIK3CB, PIK3R1, PLCG1, PTK2, PTK6, PTPN18, RASA1, REPS1, RHOA, SDC3, SGIP1, SNX9, STAM, STAM2, SYNJ2, TRIP10, WASL.
EGFR is functionally linked, without direction, to [same complex] HER2, REPS2.
EGFR is functionally linked, without direction, to [same reaction] ELK1, PRKCA, SRF.
EGFR is inhibited by (-) [inhibition, shared input] ERBIN.
EGFR is inhibited by (-) [inhibition] LRIG1, PTPRK.